Caption: Hypoxia is a common characteristic of solid malignancies, which is involved in the processes of self-renewal, stemness maintenance, and EMT of CSCs. Hypoxia-inducible factors (HIFs) are the main effecters on CSC biology under hypoxia and are associated with the Akt, mTOR, Notch, TGF-β and ER-α signaling pathways. ER-α also participates in the response to hypoxia of CSCs. Additionally, the HIF-independent pathway is also implicated that downregulation of prolyl hydroxylase 3 (PHD3) can expand the CSC population.
Paper: 3D modeling of cancer stem cell niche. Jun He, et al. Oncotarget. 2018 Jan 2;9(1):1326-1345. PMC5787442, F3
Pathway figure: 3D modeling of cancer stem cell niche
